Protein modification in Pongo abelii (Sumatran orangutan) (Pongo pygmaeus abelii)

Class: Protein modification

Member: Protein phosphatase Mn(2+)-dependent 1K, gene PPM1K, UniProt Q5R522, EC 3.1.3.16, 3.1.3.52
  O-phospho-L-seryl-[3-methyl-2-oxobutanoate dehydrogenase] + H2O => L-seryl-[3-methyl-2-oxobutanoate dehydrogenase] + phosphate [RHEA:77247]
  O-phospho-L-seryl-[protein] + H2O => L-seryl-[protein] + phosphate [RHEA:20629]
  Cofactors: Mn(2+)
  Location: Mitochondrion matrix
  Function: Serine/threonine-protein phosphatase component of macronutrients metabolism. Forms a functional kinase and phosphatase pair with BCKDK, serving as a metabolic regulatory node that coordinates branched-chain amino acids (BCAAs) with glucose and lipid metabolism via two distinct phosphoprotein targets: mitochondrial BCKDHA subunit of the branched-chain alpha-ketoacid dehydrogenase (BCKDH) complex and cytosolic ACLY, a lipogenic enzyme of Krebs cycle (By similarity). At high levels of branched-chain ketoacids, dephosphorylates and activates mitochondrial BCKDH complex, a multisubunit complex consisting of three multimeric components each involved in different steps of BCAA catabolism: E1 composed of BCKDHA and BCKDHB, E2 core composed of DBT monomers, and E3 composed of DLD monomers. Tightly associates with the E2 component of BCKDH complex and dephosphorylates BCKDHA on Ser-337 (By similarity). Regulates the reversible phosphorylation of ACLY in response to changes in cellular carbohydrate abundance such as occurs during fasting to feeding metabolic transition. At fasting state, appears to dephosphorylate ACLY on Ser-455 and inactivate it. Refeeding stimulates MLXIPL/ChREBP transcription factor, leading to increased BCKDK to PPM1K expression ratio, phosphorylation and activation of ACLY that ultimately results in the generation of malonyl-CoA and oxaloacetate immediate substrates of de novo lipogenesis and gluconeogenesis, respectively. Recognizes phosphosites having SxS or RxxS motifs and strictly depends on Mn(2+) ions for the phosphatase activity. Regulates Ca(2+)-induced opening of mitochondrial transition pore and apoptotic cell death (By similarity).
  Evidence for the pathway: by similarity
